Organism: Homo sapiens

Complexes listed under this subunit:
1. [this subunit] [Guide2Pharma; PMID 7592910, 8824284, 8632753, 15885496, 7493937]

Subunit: NPY